Slc4a5 (MGI:MGI:2443220)
GO-CAM causal activity model. Organism: Mus musculus.

Annotated activities:
- Slc4a5 acts causally upstream of or within renal system process [PMID 22082831]
- Slc4a5 acts causally upstream of or within regulation of systemic arterial blood pressure [PMID 22082831]
- Slc4a5 acts causally upstream of or within retina development in camera-type eye [PMID 21705333]
- Slc4a5 acts causally upstream of or within regulation of gene expression [PMID 22082831]
- Slc4a5 acts causally upstream of or within monoatomic ion transport [PMID 21705333]
- Slc4a5 acts causally upstream of or within epithelial cell development (occurs in choroid plexus) [PMID 21705333]
- Slc4a5 acts causally upstream of or within mitochondrion distribution [PMID 21705333]
- Slc4a5 acts causally upstream of or within cerebrospinal fluid secretion [PMID 21705333]